RAB4A: innate immunity interactions
Curated in InnateDB. Organism: Homo sapiens.

CFTR interacts with RAB4A (physical association). coimmunoprecipitation, epithelial cell, colonic adenocarcinoma cell line, PMID 16413502